Compound: Dalfopristin
KEGG compound C08033

Properties:
* Formula: C34H50N4O9S
* Exact mass: 690.3299
* Mol weight: 690.85

Comment:
* Same as: D00853

Cross-references:
* CAS: 112362-50-2
* PubChem: 10233
* ChEBI: 4309
* NIKKAJI: J492.987J
